Organism: Homo sapiens
Source: DIANA-TarBase

Experimentally supported targets (131):
- SON (SON DNA and RNA binding protein)
- MAPRE1 (microtubule associated protein RP/EB family member 1)
- SYNCRIP (synaptotagmin binding cytoplasmic RNA interacting protein)
- IFNGR2 (interferon gamma receptor 2)
- FNBP1 (formin binding protein 1)
- TBL1XR1 (TBL1X/Y related 1)
- RHOH (ras homolog family member H)
- APLP2 (amyloid beta precursor like protein 2)
- RINT1 (RAD50 interactor 1)
- TAF7 (TATA-box binding protein associated factor 7)
- LRPPRC (leucine rich pentatricopeptide repeat containing)
- MTCH1 (mitochondrial carrier 1)
- KCNMA1 (potassium calcium-activated channel subfamily M alpha 1)
- DUSP16 (dual specificity phosphatase 16)
- FOXJ2 (forkhead box J2)
- SACS (sacsin molecular chaperone)
- RIMOC1 (RAB7A interacting MON1-CCZ1 complex subunit 1)
- PALLD (palladin, cytoskeletal associated protein)
- SND1 (staphylococcal nuclease and tudor domain containing 1)
- FGD4 (FYVE, RhoGEF and PH domain containing 4)
- KMT2C (lysine methyltransferase 2C)
- MTHFD2 (methylenetetrahydrofolate dehydrogenase (NADP+ dependent) 2, methenyltetrahydrofolate cyclohydrolase)
- CREBRF (CREB3 regulatory factor)
- MDM2 (MDM2 proto-oncogene)
- SHROOM3 (shroom family member 3)
- PSMB7 (proteasome 20S subunit beta 7)
- FHIP1A (FHF complex subunit HOOK interacting protein 1A)
- LYSMD3 (LysM domain containing 3)
- USP14 (ubiquitin specific peptidase 14)
- SPATS2 (spermatogenesis associated serine rich 2)
- RNF123 (ring finger protein 123)
- CSGALNACT2 (chondroitin sulfate N-acetylgalactosaminyltransferase 2)
- TNFAIP8 (TNF alpha induced protein 8)
- DYNLT2 (dynein light chain Tctex-type 2)
- COPB2 (coat protein complex I subunit beta 2)
- UBR5 (ubiquitin protein ligase E3 component n-recognin 5)
- IRF4 (interferon regulatory factor 4)
- PCDH12 (protocadherin 12)
- ARRDC3 (arrestin domain containing 3)
- ARF6 (ARF GTPase 6)
- TRIL (TLR4 interactor with leucine rich repeats)
- PTTG1IP (PTTG1 interacting protein)
- CARS1 (cysteinyl-tRNA synthetase 1)
- RALB (RAS like proto-oncogene B)
- PTCH1 (patched 1)
- AFDN (afadin, adherens junction formation factor)
- FAM110C (family with sequence similarity 110 member C)
- INO80D (INO80 complex subunit D)
- RAP2A (RAP2A, member of RAS oncogene family)
- HSPA5 (heat shock protein family A (Hsp70) member 5)
- TNRC6B (trinucleotide repeat containing adaptor 6B)
- PRDM2 (PR/SET domain 2)
- CBX5 (chromobox 5)
- TACC1 (transforming acidic coiled-coil containing protein 1)
- CHD4 (chromodomain helicase DNA binding protein 4)
- TTPAL (alpha tocopherol transfer protein like)
- RPS4X (ribosomal protein S4 X-linked)
- GNAI3 (G protein subunit alpha i3)
- RNF8 (ring finger protein 8)
- TOM1L2 (target of myb1 like 2 membrane trafficking protein)
- ZNF8 (zinc finger protein 8)
- SLC7A1 (solute carrier family 7 member 1)
- LENG8 (leukocyte receptor cluster member 8)
- CYP1B1 (cytochrome P450 family 1 subfamily B member 1)
- STAU2 (staufen double-stranded RNA binding protein 2)
- TET2 (tet methylcytosine dioxygenase 2)
- WBP2 (WW domain binding protein 2)
- HUWE1 (HECT, UBA and WWE domain containing E3 ubiquitin protein ligase 1)
- PLCL2 (phospholipase C like 2)
- KLHL13 (kelch like family member 13)
- SLC6A17 (solute carrier family 6 member 17)
- SMC2 (structural maintenance of chromosomes 2)
- SOAT1 (sterol O-acyltransferase 1)
- ARHGAP6 (Rho GTPase activating protein 6)
- RNASEH2B (ribonuclease H2 subunit B)
- CRK (CRK proto-oncogene, adaptor protein)
- NDRG1 (N-myc downstream regulated 1)
- LEPR (leptin receptor)
- BCOR (BCL6 corepressor)
- MLC1 (modulator of VRAC current 1)
- TIPARP (TCDD inducible poly(ADP-ribose) polymerase)
- TSLIG3B (tRNA splicing ligase complex subunit 3B)
- TMED4 (transmembrane p24 trafficking protein 4)
- OTUD1 (OTU deubiquitinase 1)
- SRSF2 (serine and arginine rich splicing factor 2)
- CBR4 (carbonyl reductase 4)
- BTG3 (BTG anti-proliferation factor 3)
- ARL5B (ARF like GTPase 5B)
- CLDN1 (claudin 1)
- ANXA7 (annexin A7)
- TTC19 (tetratricopeptide repeat domain 19)
- TM4SF4 (transmembrane 4 L six family member 4)
- SNAP29 (synaptosome associated protein 29)
- LARP4 (La ribonucleoprotein 4)
- UHMK1 (U2AF homology motif kinase 1)
- WLS (Wnt ligand secretion mediator)
- YWHAE (tyrosine 3-monooxygenase/tryptophan 5-monooxygenase activation protein epsilon)
- ZMYM6 (zinc finger MYM-type containing 6)
- COPS2 (COP9 signalosome subunit 2)
- SDHA (succinate dehydrogenase complex flavoprotein subunit A)
- CCDC25 (coiled-coil domain containing 25)
- NXF1 (nuclear RNA export factor 1)
- RNF138 (ring finger protein 138)
- TNPO3 (transportin 3)
- ZFX (zinc finger protein X-linked)
- FOXO1 (forkhead box O1)
- LYST (lysosomal trafficking regulator)
- RPGR (retinitis pigmentosa GTPase regulator)
- ASAH1 (N-acylsphingosine amidohydrolase 1)
- PCSK1 (proprotein convertase subtilisin/kexin type 1)
- TPRG1L (tumor protein p63 regulated 1 like)
- ZZEF1 (zinc finger ZZ-type and EF-hand domain containing 1)
- HNRNPH1 (heterogeneous nuclear ribonucleoprotein H1)
- CDC42SE2 (CDC42 small effector 2)
- GRAMD2B (GRAM domain containing 2B)
- SCD5 (stearoyl-CoA desaturase 5)
- ZNF566 (zinc finger protein 566)
- CUTA (cutA divalent cation tolerance homolog)
- HMGCS1 (3-hydroxy-3-methylglutaryl-CoA synthase 1)
- SERPINA3 (serpin family A member 3)
- SNRNP200 (small nuclear ribonucleoprotein U5 subunit 200)
- PDE3B (phosphodiesterase 3B)
- PTPRK (protein tyrosine phosphatase receptor type K)
- KSR2 (kinase suppressor of ras 2)
- SVIL (supervillin)
- SNAP25 (synaptosome associated protein 25)
- PKHD1 (PKHD1 ciliary IPT domain containing fibrocystin/polyductin)
- DUSP1 (dual specificity phosphatase 1)
- TAOK1 (TAO kinase 1)
- RAB32 (RAB32, member RAS oncogene family)
- RBM22 (RNA binding motif protein 22)

microRNA: hsa-miR-545-3p
